Pathway figure: KEY ROLE OF EXTRACELLULAR VESICLES IN THE METASTATIC PROCESS
Paper: THE KEY ROLE OF EXTRACELLULAR VESICLES IN THE METASTATIC PROCESS. Hongyun Zhao, et al. Biochim Biophys Acta. ;1869(1):64-77. PMC5800973, Figure 4
Automatic matches of the figure's words to Homo sapiens gene names (unchecked): CD81, CXCR4, CD44, FAS, MMP9

Caption: CD81-positive EVs secreted by cancer-associated fibroblasts (CAFs) enhance motility, protrusion and invasion in breast cancer cells via the autocrine Wnt-PCP signaling pathway. EVs from mesenchymal stem cells (MSCs) enhance tumor growth in vivo and promote VEGF and CXCR4 expression in tumor cells via the ERK1/2 and p38 MAPK pathway. EVs derived from CAFs enhance viability of prostate cancer cells in nutrient-deprived condition by regulating their metabolism via miRNAs. Similarly, EVs from CAFs enhance growth in pancreatic cancer cells in nutrient-stressed microenvironment by supplying free metabolites that are incorporated into the central carbon metabolism. Platelets derived microvesicles chemoattract lung cancer cells by upregulating mRNA expression of MT1-MMP in cancer cells. MT1-MMP has is essential for reconditioning extracellular matrix components, activation of proMMP-2, cleaving a multifunctional adhesion molecule CD44, and cleaving integrin-binding adhesion receptor, subsequently enhancing cancer cell invasion. T-cells secrete bioactive EVs that induce cytotoxicity in dendritic cells (DCs) by activating the Fas/FasL pathway. These EVs also decrease pMHC1 expression on the surface of DCs, resulting in diminished antitumor immune response. FasL-positive EVs derived from CD8+ T-cell lymphocytes activate c-FLIPl, ERK, and NF-kB signaling pathways to increase the MMP9 expression in cancer cells, enhancing the invasive potential of tumors.
